KRT37: pathway-derived functional interactions
Reactome functional interaction network. Organism: Homo sapiens.

KRT37 is functionally linked, without direction, to [same complex, shared input] KRT1, KRT2, KRT3, KRT4, KRT5, KRT6A, KRT6B, KRT6C, KRT7, KRT71, KRT72, KRT73, KRT74, KRT75, KRT76, KRT77, KRT78, KRT79, KRT8, KRT80, KRT81, KRT82, KRT83, KRT84, KRT85, KRT86.